(3R)-3-[(carboxylmethyl)amino]fatty acid synthase
Rhea reaction RHEA:74923

Enzyme classification: EC 4.3.2.11, (3R)-3-[(carboxylmethyl)amino]fatty acid synthase
Equation: a (3R)-3-[(carboxymethyl)amino]fatty acid + holo-[ACP] + H(+) = a (2E)-enoyl-[ACP] + glycine + H2O
Left side:
- a (3R)-3-[(carboxymethyl)amino]fatty acid [(3R)-3-[(carboxylmethyl)amino]fatty acid zwitterion(1−)]: CHEBI:193080; formula C5H7NO4R, charge -1; SMILES *[C@H](CC(=O)[O-])[NH2+]CC(=O)[O-]
- holo-[ACP]: GENERIC:9685; reactive part O-(pantetheine-4'-phosphoryl)-L-serine residue (CHEBI:64479)
- H(+) [hydron]: CHEBI:15378; formula H, charge 1; SMILES [H+]
Right side:
- a (2E)-enoyl-[ACP]: GENERIC:9925; reactive part O-(S-(2E)-enoylpantetheine-4'-phosphoryl)-L-serine residue (CHEBI:78784)
- glycine [glycine zwitterion]: CHEBI:57305; formula C2H5NO2, charge 0; SMILES [NH3+]CC(=O)[O-]
- H2O [water]: CHEBI:15377; formula H2O, charge 0; SMILES O
Reaction SMILES (left to right): *[C@H](CC(=O)[O-])[NH2+]CC(=O)[O-].*N[C@@H](COP(=O)([O-])OCC(C)(C)[C@@H](O)C(=O)NCCC(=O)NCCS)C(*)=O.[H+]>>*/C=C/C(=O)SCCNC(=O)CCNC(=O)[C@H](O)C(C)(C)COP(=O)([O-])OC[C@H](N*)C(*)=O.[NH3+]CC(=O)[O-].[H]O[H]
Status: approved, chemically balanced.
Cross-references: MetaCyc RXN-22672; KEGG R13038
General form of 2 reaction(s):
- (3R)-3-[(carboxymethyl)amino]butanoate + holo-[ACP] + H(+) = (2E)-butenoyl-[ACP] + glycine + H2O (RHEA:74927)
- (3R)-3-[(carboxylmethyl)amino]decanoate + holo-[ACP] + H(+) = (2E)-decenoyl-[ACP] + glycine + H2O (RHEA:75543)

Enzymes curated in Swiss-Prot (5 proteins, 5 organisms):
- Mycobacterium marinum (strain ATCC BAA-535 / M): mmaD, (2E)-enoyl-[ACP] glycyltransferase (B2HKM2; physiological direction right-to-left; experimental; PMID:28634299)
- Streptomyces coeruleorubidus: scoD, (2E)-enoyl-[ACP] glycyltransferase (P0DX13; physiological direction right-to-left; experimental; PMID:28634299, PMID:29906336)
- Mycobacterium bovis (strain ATCC BAA-935 / AF2122/97): fcoT, (2E)-enoyl-[ACP] glycyltransferase (P64686; physiological direction right-to-left; by similarity)
- Mycobacterium tuberculosis (strain ATCC 25618 / H37Rv): fcoT, (2E)-enoyl-[ACP] glycyltransferase (P9WM67; physiological direction right-to-left; by similarity)
- Mycobacterium tuberculosis (strain CDC 1551 / Oshkosh): fcoT, (2E)-enoyl-[ACP] glycyltransferase (P9WM66; physiological direction right-to-left; by similarity)

Literature: PMID:28634299
